MNXR194679: reaction in the MetaNetX namespace

Reaction: reduced [NADPH--hemoprotein reductase] (MNXM1090405) + tetradecanoate (MNXM314) + O2 (MNXM735438) = oxidized [NADPH--hemoprotein reductase] (MNXM1090406) + 12-hydroxytetradecanoate (MNXM1128778) + H2O (WATER)
Not balanced or not checked.
Compounds:
- reduced [NADPH--hemoprotein reductase] (MNXM1090405; rheaG:11964)
- tetradecanoate (MNXM314; chebi:30807), C14H27O2, charge -1, SMILES CCCCCCCCCCCCCC(=O)[O-]
- O2 (MNXM735438; chebi:15379), O2, charge 0, SMILES O=O
- oxidized [NADPH--hemoprotein reductase] (MNXM1090406; rheaG:11965)
- 12-hydroxytetradecanoate (MNXM1128778; chebi:167546), C14H27O3, charge -1, SMILES CCC(O)CCCCCCCCCCC(=O)[O-]
- H2O (WATER; mnx:WATER), H2O, charge 0, SMILES [H]O[H]

The same reaction in each source database:
- Rhea 66876: tetradecanoate + reduced [NADPH--hemoprotein reductase] + O2 = 12-hydroxytetradecanoate + oxidized [NADPH--hemoprotein reductase] + H2O + H(+)
